Reaction: 2,3-dioxopropyl phosphate + ferrocyanide = ferricyanide + dihydroxyacetone phosphate
Not balanced or not checked.

The same reaction in each source database:
- SABIO-RK: Glycerone phosphate + Hexacyanoferrate(III) = Hexacyanoferrate(II) + Hydroxypyruvaldehyde phosphate

Names: fructose-bisphosphate aldolase
EC numbers: 4.1.2.13 (fructose-bisphosphate aldolase)
Source identifiers: SABIO-RK 11290
MetaNetX MNXR130386
